Reaction: 1-naphthol + H2O2 = 1(2H)-Naphthalenone + 2 H2O
Not balanced or not checked.
Compounds:
- 1-naphthol (MNXM4238; chebi:10319), C10H8O, charge 0, SMILES OC1=C2C=CC=CC2=CC=C1
- H2O2 (MNXM732620; chebi:16240), H2O2, charge 0, SMILES [H]OO[H]
- 1(2H)-Naphthalenone (MNXM819737; sabiorkM:30697), C10H8O, charge 0, SMILES O=C1CC=CC2=CC=CC=C12
- H2O (WATER; mnx:WATER), H2O, charge 0, SMILES [H]O[H]

The same reaction in each source database:
- SABIO-RK: H2O2 + alpha-Naphthol = 2 H2O + 1(2H)-Naphthalenone

Names: versatile peroxidase
EC numbers: 1.11.1.16 (versatile peroxidase)
Source identifiers: SABIO-RK 14807
MetaNetX MNXR172630
